Type: chemical
Organism: Homo sapiens

Targets:
- [this chemical] up-regulates the activity of ESR1 by chemical activation. PMID 9751507
- [this chemical] up-regulates the activity of ESR2 by chemical activation. PMID 9751507

Regulator: biphenyl-4,4'-diol
Identifier: CHEBI:34367